Ortholog: zinc finger and BTB domain-containing protein 25
KEGG ortholog K10504
Symbol: ZBTB25

Functional classification
- KEGG Orthology (KO) > Brite Hierarchies > Protein families: genetic information processing > Transcription factors
- KEGG Orthology (KO) > Brite Hierarchies > Protein families: genetic information processing > Ubiquitin system
- Transcription factors > Eukaryotic type > Zinc finger > Cys2His2 BTB-ZF factors
- Ubiquitin system > Ubiquitin ligases (E3) > Multi subunit Ring-finger type E3 > Cul3 complex > Adoptor and target recognizing subunit (BTB)

Genes in model organisms
- Homo sapiens (human): ZBTB25
- Mus musculus (house mouse): Zbtb25
- Rattus norvegicus (rat): Zbtb25
- Danio rerio (zebrafish): zbtb25

References
- Chardin P et al. The KUP gene, located on human chromosome 14, encodes a protein with two distant zinc fingers. Nucleic Acids Res 19:1431-6 (1991) PMID:2027750
